Organism: Caulobacter vibrioides (strain ATCC 19089 / CIP 103742 / CB 15) (Caulobacter crescentus)

Sub-pathway: AMP from ADP
Step 1 of 1: Adenylate kinase, gene adk (CC_1269), UniProt Q9A8T2, EC 2.7.4.3
  AMP + ATP = 2 ADP [RHEA:12973]
  Location: Cytoplasm
  Evidence for the pathway: by sequence model

Pathway: AMP biosynthesis via salvage pathway (purine metabolism) in Caulobacter vibrioides (strain ATCC 19089 / CIP 103742 / CB 15) (Caulobacter crescentus).
